Reaction: 4-oxalcitromalate (MNXM114347) = 4-Carboxy-2-hydroxyhexa-2,4-dienedioate (MNXM1365053) + H2O (WATER)
Not balanced or not checked.

The same reaction in each source database:
- BiGG: 4-oxalcitromalate = H2O H2O + 4-Carboxy-2-hydroxyhexa-2,4-dienedioate

Names: 4 oxalmesaconate hydratase; 2-oxopent-4-enoate hydratase
EC numbers: 4.2.1.80 (2-oxopent-4-enoate hydratase)
Source identifiers: BiGG OMAHY
MetaNetX MNXR195528
